One Hundred Candidate Genes and Their Roles in Drought and Salt Tolerance in Wheat
One Hundred Candidate Genes and Their Roles in Drought and Salt Tolerance in Wheat. Ieva Urbanavičiūtė, et al. Int J Mol Sci. 2021 Jun;22(12):6378. PMC8232269, F4

The general scheme of plant cell response to hydric stress in the lipid-dependent pathway: signal perception, transduction, and activation of the target genes. ABA—abscisic acid, PLD—phospholipases D, PC—phosphatidylcholine, PE—phosphatidylethanolamine, PA—phosphatidic acid, PLC—phospholipase C, PIP2—phosphatidylinositol bisphosphate, IP3—inositol triphosphate, DAG—diacylglycerol, DGK—diacylglycerol kinase, PLA—phospholipase A, FFAs—free fatty acids, LOX—lipoxygenase pathway, JA—jasmonic acid, TF—transcription factors.

Automatic matches of the figure's words to Homo sapiens gene names (unchecked): PC, TF, LOX
